Regulon: NsrR regulon
Species: Gluconacetobacter diazotrophicus PAl 5
Database: RegPrecise 3
Biological process: Nitrosative stress response
Effector: Nitric oxide
Regulator family: Rrf2
Regulator locus tag: Gdia_1513
Regulog: NsrR - Rhodospirillales
Regulator type: Transcription factor
Regulation mode: repressor
Size: 3 genes in 2 operons
Method: comparative genomics reconstruction; positions are relative to the first gene's start codon

Regulated operons:
- hmp-PF04343. Site: GATGCATCGTTTTTACATC at -32 (score 4.7). Genes: hmp (Gdia_1514): Flavohemoprotein (Hemoglobin-like protein) (Flavohemoglobin) (Nitric oxide dioxygenase) (EC 1.14.12.17); PF04343 (Gdia_1515): protein of unknown function DUF488.
- nsrR. Site: GATGTAAAAACGATGCATC at -65 (score 4.7). Genes: nsrR (Gdia_1513): Nitrite-sensitive transcriptional repressor NsrR.
